DCN (decorin)
Signalling relations curated in SPIKE. Organism: Homo sapiens.

Interacts with: TGFB1 (IP) [PMID 16189514]; COL4A6 (IP) [PMID 16189514]; COL1A1 (IP) [PMID 16189514]; PLA2G2A (IP) [PMID 16189514]; COL14A1 (IP) [PMID 16189514]; COL2A1 (IP) [PMID 16189514]